Ankrah2021 - Genome scale metabolic model of Drosophila gut microbe Lactobacillus brevis (BioModels MODEL2002040005): Tryptophan biosynthesis
Organism: Levilactobacillus brevis
1 reaction and 1 gene.

reaction | equation | compartment | EC | gene rule | PMID
PRAIi: Phosphoribosylanthranilate isomerase (irreversible) | N-(5-Phospho-D-ribosyl)anthranilate -> 1-(2-Carboxyphenylamino)-1-deoxy-D-ribulose 5-phosphate | cytoplasm | 5.3.1.24 | LbDm2_1707 | -